TIRAP: innate immunity interactions
Curated in InnateDB. Organism: Homo sapiens.

BTK interacts with TIRAP (physical association). affinity chromatography technology, PMID 12724322; docking, PMID 24840642
CASP1 physically interacts with TIRAP (physical interaction). gst pull down, kidney cell line, PMID 17360653; anti tag coimmunoprecipitation, kidney cell line, PMID 17360653; two hybrid, PMID 17360653; enzymatic study, PMID 20048342
Complex of 18 interactors (physical association). anti tag coimmunoprecipitation, epithelial cell, embryonic kidney cell line, PMID 21903422
Complex of 4 interactors (physical association). anti tag coimmunoprecipitation, epithelial cell, embryonic kidney cell line, PMID 21829704
Complex of 5 interactors (physical association). anti bait coimmunoprecipitation, epithelial cell, embryonic kidney cell line, PMID 21829704
Complex of 5 interactors (physical association). anti bait coimmunoprecipitation, fibroblast, embryonic fibroblast cell line, PMID 21829704
Complex of 5 interactors (physical association). anti tag coimmunoprecipitation, epithelial cell, embryonic kidney cell line, PMID 21829704
DNAJC3 physically interacts with TIRAP (physical interaction). anti tag coimmunoprecipitation, kidney cell line, PMID 11526399
EIF2AK2 physically interacts with TIRAP (physical interaction). anti tag coimmunoprecipitation, kidney cell line, PMID 11526399
IRAK2 physically interacts with TIRAP (physical interaction). anti tag coimmunoprecipitation, kidney cell line, PMID 11544529
IRF3 physically interacts with TIRAP (physical interaction). anti tag coimmunoprecipitation, kidney cell line, PMID 14739303
IRF7 physically interacts with TIRAP (physical interaction). anti tag coimmunoprecipitation, kidney cell line, PMID 14739303
MYD88 interacts with TIRAP (physical association). anti tag coimmunoprecipitation, PMID 17583698; pull down, PMID 19506249; affinity chromatography technology, PMID 20048342; anti tag coimmunoprecipitation, epithelial cell, embryonic kidney cell line, PMID 21873236; affinity chromatography technology, PMID 11544529; pull down, PMID 17583698; anti tag coimmunoprecipitation, fibroblast, embryonic kidney cell line, PMID 24265315; pull down, PMID 22673208
MYD88 physically interacts with TIRAP (physical interaction). anti tag coimmunoprecipitation, kidney cell line, PMID 11526399; anti tag coimmunoprecipitation, kidney cell line, PMID 12888566; gst pull down, PMID 12888566; anti tag coimmunoprecipitation, kidney cell line, PMID 11544529; two hybrid, PMID 11544529; protein complementation assay, PMID 17258210; protein complementation assay, PMID 18221795; protein complementation assay, PMID 20048342
PRKCD interacts with TIRAP (physical association). docking, PMID 24840642
Phosphorylation of TIRAP by BTK (phosphorylation; TIRAP as enzyme target, BTK as enzyme). in-gel kinase assay, PMID 16439361
RNF216 physically interacts with TIRAP (physical interaction). anti tag coimmunoprecipitation, kidney cell line, PMID 16968706
SOCS1 physically interacts with TIRAP (physical interaction). anti tag coimmunoprecipitation, kidney cell line, PMID 16415872
TIRAP interacts with TLR4 (physical association). two hybrid, PMID 19717524; affinity chromatography technology, epithelial cell, embryonic kidney cell line, PMID 19717524; affinity chromatography technology, PMID 17258210; anti tag coimmunoprecipitation, epithelial cell, embryonic kidney cell line, PMID 21873236; mammalian protein protein interaction trap, epithelial cell, embryonic kidney cell line, PMID 22139835; affinity chromatography technology, PMID 11526399; affinity chromatography technology, PMID 11544529; affinity chromatography technology, PMID 21903422; anti tag coimmunoprecipitation, fibroblast, embryonic kidney cell line, PMID 24265315
TIRAP interacts with TRAF6 (physical association). anti bait coimmunoprecipitation, monocyte, peripheral blood, PMID 19592497; anti tag coimmunoprecipitation, epithelial cell, embryonic kidney cell line, PMID 21873236; affinity chromatography technology, PMID 15247281; affinity chromatography technology, PMID 19592497; affinity chromatography technology, PMID 24084649
TIRAP physically associates with TIRAP (physical association). anti tag coimmunoprecipitation, epithelial cell, embryonic kidney cell line, PMID 21873236
TIRAP physically interacts with BTK (physical interaction). coimmunoprecipitation, kidney cell line, PMID 16439361
TIRAP physically interacts with TIRAP (physical interaction). anti tag coimmunoprecipitation, kidney cell line, PMID 11526399; gst pull down, PMID 12888566; two hybrid, PMID 11544529; x-ray crystallography, PMID 21873236
TIRAP physically interacts with TLR4 (physical interaction). anti tag coimmunoprecipitation, kidney cell line, PMID 14517278; anti tag coimmunoprecipitation, kidney cell line, PMID 11526399; gst pull down, PMID 11526399; gst pull down, PMID 12646618; anti tag coimmunoprecipitation, kidney cell line, PMID 11544529; protein complementation assay, PMID 20048342; protein complementation assay, PMID 18221795; protein complementation assay, PMID 17258210; pull down, PMID 11526399
TLR1 interacts with TIRAP (physical association). affinity chromatography technology, epithelial cell, embryonic kidney cell line, PMID 19717524; pull down, PMID 22673208
TLR2 interacts with TIRAP (physical association). two hybrid, PMID 19717524; affinity chromatography technology, epithelial cell, embryonic kidney cell line, PMID 19717524; pull down, PMID 22673208; coimmunoprecipitation, epithelial cell, embryonic kidney cell line, PMID 22673208
TMED7 physically interacts with TIRAP (physical interaction). anti tag coimmunoprecipitation, kidney cell line, PMID 14517278; anti tag coimmunoprecipitation, kidney cell line, PMID 12721283
TRAF6 physically interacts with TIRAP (physical interaction). anti tag coimmunoprecipitation, kidney cell line, PMID 15247281